TGIF1 (TGFB induced factor homeobox 1)
Homo sapiens, CollecTRI2

Regulator class: DNA-binding transcription factor
Content: signed links from curated resources and from text mining of abstracts (ExTRI2); counts in brackets are statements of an increase or a decrease

Activated targets (17):
- AKT1 (AKT serine/threonine kinase 1): ExTRI2 (4 up, 0 down); PMID 33776478, 26589485
- BCL2 (BCL2 apoptosis regulator): ExTRI2; PMID 33776478
- CCND1 (cyclin D1): ExTRI2 (2 up, 0 down); PMID 33776478, 22771156
- CEBPB (CCAAT enhancer binding protein beta): ExTRI2; PMID 19699159
- CEBPE (CCAAT enhancer binding protein epsilon): ExTRI2; PMID 19699159
- CGB5 (chorionic gonadotropin subunit beta 5): ExTRI2; PMID 23761267
- CTNNB1 (catenin beta 1): ExTRI2; PMID 29207164
- HOXD10 (homeobox D10): ExTRI2; PMID 28335481
- IL6 (interleukin 6): ExTRI2; PMID 22995913
- MMP2 (matrix metallopeptidase 2): ExTRI2 (3 up, 0 down); PMID 33776478, 30897409, 29207164
- NOX4 (NADPH oxidase 4): ExTRI2 (2 up, 0 down); PMID 25841779
- PARP1 (poly(ADP-ribose) polymerase 1): ExTRI2; PMID 29344116
- RUNX1 (RUNX family transcription factor 1): ExTRI2; PMID 19699159
- SNAI1 (snail family transcriptional repressor 1): ExTRI2 (2 up, 0 down); PMID 31437537, 29207164
- SPI1 (Spi-1 proto-oncogene): ExTRI2; PMID 19699159
- TGFB1 (transforming growth factor beta 1): ExTRI2, NTNU Curated; PMID 16284942, 24869959
- TGIF2 (TGFB induced factor homeobox 2): ExTRI2; PMID 26464633

Repressed targets (31):
- ACTA1 (actin alpha 1, skeletal muscle): ExTRI2 (1 up, 2 down); PMID 24905473, 35588782, 26330748
- ACTG2 (actin gamma 2, smooth muscle): ExTRI2, GEREDB (0 up, 2 down); PMID 15153551
- AHR (aryl hydrocarbon receptor): ExTRI2 (0 up, 2 down); PMID 11259615
- APOA4 (apolipoprotein A4): ExTRI2; PMID 20506222
- APOB (apolipoprotein B): ExTRI2; PMID 30825648
- APOC2 (apolipoprotein C2): ExTRI2 (0 up, 2 down); PMID 25088698, 20506222
- BAX (BCL2 associated X, apoptosis regulator): ExTRI2; PMID 33776478, 38067260
- BIN1 (bridging integrator 1): ExTRI2; PMID 26631617
- CASP3 (caspase 3): ExTRI2; PMID 33776478
- CD274 (CD274 molecule): ExTRI2; PMID 31109321
- CD79A (CD79a molecule): ExTRI2 (0 up, 2 down); PMID 20157612
- CDKN1A (cyclin dependent kinase inhibitor 1A): ExTRI2, NTNU Curated (1 up, 8 down); PMID 18210215, 22771156, 25791921
- DPYSL2 (dihydropyrimidinase like 2): ExTRI2 (0 up, 2 down); PMID 29695415
- DRD1 (dopamine receptor D1): TFactS, GOA
- ELN (elastin): ExTRI2, GEREDB (0 up, 4 down); PMID 18441095
- EVI5L (ecotropic viral integration site 5 like): ExTRI2 (0 up, 3 down); PMID 27956704
- FSHB (follicle stimulating hormone subunit beta): ExTRI2, NTNU Curated (1 up, 5 down); PMID 21659477
- GLA (galactosidase alpha): ExTRI2; PMID 20157612
- HAMP (hepcidin antimicrobial peptide): ExTRI2; PMID 22278715
- JAM2 (junctional adhesion molecule 2): ExTRI2 (2 up, 1 down); PMID 19164472
- MMP9 (matrix metallopeptidase 9): ExTRI2 (1 up, 1 down); PMID 16562680
- NPC1L1 (NPC1 like intracellular cholesterol transporter 1): ExTRI2; PMID 29980051
- RXRA (retinoid X receptor alpha): ExTRI2; PMID 8537382
- SEMA3E (semaphorin 3E): ExTRI2 (0 up, 2 down); PMID 32272947, 30902975
- SERPINE1 (serpin family E member 1): ExTRI2, TRRUST (0 up, 2 down); PMID 19524896
- SMAD2 (SMAD family member 2): ExTRI2 (0 up, 2 down); PMID 11371641
- SOAT2 (sterol O-acyltransferase 2): ExTRI2 (0 up, 7 down); PMID 24478032, 25088698, 29980051
- SOX3 (SRY-box transcription factor 3): ExTRI2, TRRUST, NTNU Curated (0 up, 3 down); PMID 22293114
- SOX9 (SRY-box transcription factor 9): ExTRI2 (0 up, 2 down); PMID 23747175, 26599628
- TWIST1 (twist family bHLH transcription factor 1): ExTRI2; PMID 31268604
- VEGFA (vascular endothelial growth factor A): ExTRI2 (1 up, 1 down); PMID 16562680

Targets with no sign in the literature, given a positive sign by the database's default rules (12):
- FGF20 (fibroblast growth factor 20): ExTRI2; PMID 15944804
- FN1 (fibronectin 1): ExTRI2; PMID 35588782
- HOXC6 (homeobox C6): ExTRI2; PMID 27187787
- ITGAV (integrin subunit alpha V): ExTRI2; PMID 27539603
- NKX2-5 (NK2 homeobox 5): ExTRI2; PMID 25887857
- NODAL (nodal growth differentiation factor): GEREDB; PMID 18816846
- NRP1 (neuropilin 1): ExTRI2; PMID 27539603
- RARB (retinoic acid receptor beta): ExTRI2; PMID 19255510
- RBP2 (retinol binding protein 2): ExTRI2; PMID 8537382
- SCX (scleraxis bHLH transcription factor): ExTRI2; PMID 26599628, 23747175
- SNCA (synuclein alpha): ExTRI2; PMID 34100453
- WNT6 (Wnt family member 6): ExTRI2; PMID 15702249
